Defining mitochondrial dynamics
Mitochondrial Dysfunction in Cancer. Michelle L. Boland, et al. Front Oncol. 2013;3:292. PMC3844930, Figure 1

Defining mitochondrial dynamics. (A) Mitochondrial fusion requires the action of fusion proteins, OPA-1 at the IMM and Mitofusin 1 and Mitofusin 2 at the OMM promoting the fusion of membranes of juxtaposed mitochondria. Mitochondrial fusion is selective for polarized mitochondria and promoted by growth on oxidative carbon sources, such as galactose, that also induces respiratory chain protein expression, increased cristae density and formation of respiratory chain supercomplexes and increased OXPHOS. Fusion likely also contributes to increased respiration and mitochondrial metabolism by promoting increased diffusion of intermediate metabolites and reducing agents. Fusion also limits mitophagy and apoptosis. (B) Mitochondrial fission is promoted by the GTPase activity of the dynamin-related protein (DRP1) that is recruited to mitochondria in response to stresses, such as hypoxia, where DRP1 interacts with its mitochondrial receptors (Mff1, Fis1 and others) to pinch off mitochondria into smaller units. Mitochondrial fission depolarizes mitochondria but mitochondria generally recover. Failure to restore membrane potential is thought to target mitochondria for degradation by autophagy or depending on other stresses, result in apoptosis. Cleavage of OPA-1 promotes apoptosis. (C) Biogenesis is induced by nutrient deprivation and in response to oxidative stress and requires the coordinated expression of nuclear and mitochondrial encoded genes that are co-regulated by transcription factors NRF1/2, PPARγ, ERRα, β, γ, and the key transcriptional co-factor, PGC-1α. Mitochondrial biogenesis is required for cell growth to produce increased metabolites and energy and defects in biogenesis are frequently lethal to cells and organisms. (D) Mitophagy is a specialized form of autophagy in which mitochondria are targeted to nascent phagophores and engulfed by autophagosomes that fuse with lysosomes to degrade the encapsulated mitochondria. Mitochondrial fragmentation is required for mitophagy and induction of fusion protects mitochondria from degradation under starvation conditions. Mitophagy is promoted by a number of different mechanisms including Pink1/Parkin-mediated pathways and also the BNIP3/NIX pathway. (E) Apoptosis is a terminal event that is promoted by the activity of BH3-only members of the Bcl-2 superfamily of cell death regulators. When apoptosis is inhibited, novel functions for BAK/BAX and other Bcl-2 family members has been revealed. (F) Mitochondrial spatial dynamics is relatively under-studied but mitochondria respond to key stresses, including hypoxia and calcium flux in the cell, by changing their sub-cellular localization, including coalescing around the nucleus and changing their proximity to the ER. Mitochondrial migration in cells is modulated by Miro, a Ca2+ dependent small G protein as well as by poorly understood effects of Parkin and HDAC6.

Automatic matches of the figure's words to Homo sapiens gene names (unchecked): MFF, FIS1, BNIP3, RHEB, MFN2, MFN1, OPA1, BAX, NRF1, HDAC6
